Organism: Xenopus tropicalis (Western clawed frog) (Silurana tropicalis)

Member: 3-hydroxyisobutyryl-CoA hydrolase, mitochondrial, gene hibch, UniProt Q28FR6, EC 3.1.2.4
  3-hydroxy-2-methylpropanoyl-CoA + H2O = 3-hydroxy-2-methylpropanoate + CoA + H(+) [RHEA:20888]
  Location: Mitochondrion
  Function: Hydrolyzes 3-hydroxyisobutyryl-CoA (HIBYL-CoA), a saline catabolite. Has high activity toward isobutyryl-CoA. Could be an isobutyryl-CoA dehydrogenase that functions in valine catabolism. Also hydrolyzes 3-hydroxypropanoyl-CoA (By similarity).

Pathway: L-valine degradation (amino-acid degradation) in Xenopus tropicalis (Western clawed frog) (Silurana tropicalis).
